MNXR203057: reaction in the MetaNetX namespace

Reaction: (S)-malate (MNXM1107192) [side 1] + (S)-2-hydroxyglutarate (MNXM733231) [side 2] = (S)-malate (MNXM1107192) [side 2] + (S)-2-hydroxyglutarate (MNXM733231) [side 1]
Mass and charge balanced. Transport between compartments.
Compounds:
- (S)-malate (MNXM1107192; chebi:15589), C4H4O5, charge -2, SMILES O=C([O-])C[C@H](O)C(=O)[O-]
- (S)-2-hydroxyglutarate (MNXM733231; chebi:16782), C5H6O5, charge -2, SMILES O=C([O-])CC[C@H](O)C(=O)[O-]

The same reaction in each source database:
- Rhea 79543: (S)-2-hydroxyglutarate(in) + (S)-malate(out) = (S)-2-hydroxyglutarate(out) + (S)-malate(in)
